Complex: AIP1-ASK1-HIPK1 complex
Organism: Bos taurus
Source: CORUM 5.0

Subunits:
1. DAB2IP
2. HIPK1
3. MAP3K5